Eif2ak3, eukaryotic translation initiation factor 2 alpha kinase 3 (Rattus norvegicus)
============================================================

Lipid-related gene in the LIPID MAPS Proteome Database (LMP012626). Gene ID 29702. UniProt Q9Z1Z1.

Synonyms: PEK;
Alternate names: eukaryotic translation initiation factor 2-alpha kinase 3; pancreatic eIF2-alpha kinase; PRKR-like endoplasmic reticulum kinase;
Map Location: 4q32
EC Number: 2.7.11.1
Summary: kinase that phosphorylates eukaryotic initiation factor 2alpha; has an important role in translational control [RGD, Feb 2006]
Catalytic Activity: ATP + a protein = ADP + a phosphoprotein.
Enzyme Regulation: Perturbation in protein folding in the endoplasmic reticulum (ER) promotes reversible dissociation from HSPA5/BIP and oligomerization, resulting in transautophosphorylation and kinase activity induction.
Function: Phosphorylates the alpha subunit of eukaryotic translation-initiation factor 2 (EIF2), leading to its inactivation and thus to a rapid reduction of translational initiation and repression of global protein synthesis. Serves as a critical effector of unfolded protein response (UPR)-induced G1 growth arrest due to the loss of cyclin-D1 (CCND1). Involved in control of mitochondrial morphology and function (By similarity)
Induction: By ER stress.
Ptm: ADP-ribosylated by PARP16 upon ER stress, which increases kinase activity
Ptm: Autophosphorylated. Phosphorylated at Tyr-611 following endoplasmic reticulum stress, leading to activate its tyrosine- protein kinase activity. Dephosphorylated by PTPN1/TP1B, leading to inactivate its enzyme activity (By similarity)
Ptm: N-glycosylated
Similarity: Belongs to the protein kinase superfamily. Ser/Thr protein kinase family. GCN2 subfamily. {ECO:0000255 PROSITE- ProRule:PRU00159}.
Similarity: Contains 1 protein kinase domain
Subcellular Location: Endoplasmic reticulum membrane; Single-pass type I membrane protein.
Subunit: Interacts with DNAJC3 and MFN2 (By similarity). Forms dimers with HSPA5/BIP in resting cells. Oligomerizes in ER- stressed cells
Tissue Specificity: Ubiquitous.
KEGG pathways: Alzheimer's disease; Epstein-Barr virus infection; Hepatitis C; Herpes simplex infection; Influenza A; Measles; Non-alcoholic fatty liver disease (NAFLD); Protein processing in endoplasmic reticulum
Reactome pathways: Metabolism of proteins; PERK regulates gene expression; Unfolded Protein Response (UPR)
GO function: ATP binding (IEA); eukaryotic translation initiation factor 2alpha kinase activity (ISS); protein serine/threonine kinase activity (IDA)
GO process: ER overload response (ISS); SREBP signaling pathway (IEA); activation of cysteine-type endopeptidase activity involved in apoptotic process (IEA); bone mineralization (IEA); calcium-mediated signaling (IEA); chondrocyte development (IEA); endocrine pancreas development (ISS); endoplasmic reticulum organization (IEA); endoplasmic reticulum unfolded protein response (ISS); fat cell differentiation (IEA); insulin-like growth factor receptor signaling pathway (IEA); intrinsic apoptotic signaling pathway in response to endoplasmic reticulum stress (IEA); lactation (IEA); negative regulation of apoptotic process (IEA); negative regulation of gene expression (IEA); negative regulation of myelination (IEA); negative regulation of translation in response to stress (IDA); negative regulation of translational initiation in response to stress (TAS); ossification (ISS); positive regulation of protein binding (IEA); positive regulation of signal transduction (IEA); protein autophosphorylation (ISS); protein homooligomerization (ISS); protein phosphorylation (IDA); regulation of fatty acid metabolic process (IEA); translation (IEA)
GO component: cell (IDA); endoplasmic reticulum membrane (IEA); integral component of membrane (IEA)
Domains: Protein kinase domain; Protein kinase-like domain; Quinonprotein alcohol dehydrogenase-like superfamily; Quinonprotein_ADH-like_fam; Serine/threonine-protein kinase, active site